Ponce-de-Léon2013 - Genome scale metabolic model for Blattabacterium cuenoti (iMP240) (BioModels MODEL1311070000): Cysteine Metabolism
Organism: Blattabacterium cuenoti
7 reactions and 7 genes.

1. Sulfate adenyltransferase, EC 2.7.7.4
   ATP_C10H12N5O13P3 + GTP_C10H12N5O14P3 + H2O_H2O + Sulfate_O4S ⇌ Adenosine 5'-phosphosulfate_C10H12N5O10PS + GDP_C10H12N5O11P2 + Phosphate_HO4P + Diphosphate_HO7P2  (cytosol)
   Genes: BLBBGE_275 and BLBBGE_274

2. adenylyl-sulfate kinase, EC 2.7.1.25
   Adenosine 5'-phosphosulfate_C10H12N5O10PS + ATP_C10H12N5O13P3 → ADP_C10H12N5O10P2 + H+_H + 3'-Phosphoadenylyl sulfate_C10H11N5O13P2S  (cytosol)
   Genes: BLBBGE_275

3. sulfite reductase (NADPH2), EC 1.8.2.2
   3 H2O_H2O + Hydrogen sulfide_H2S + 3 Nicotinamide adenine dinucleotide phosphate_C21H25N7O17P3 ⇌ 5 H+_H + 3 Nicotinamide adenine dinucleotide phosphate - reduced_C21H26N7O17P3 + Sulfite_O3S  (cytosol)
   Genes: BLBBGE_279 and BLBBGE_280

4. phosphoadenylyl-sulfate reductase (thioredoxin), EC 1.8.4.8
   3'-Phosphoadenylyl sulfate_C10H11N5O13P2S + Reduced thioredoxin_XH2 → 2 H+_H + Adenosine 3',5'-bisphosphate_C10H11N5O10P2 + Sulfite_O3S + Oxidized thioredoxin_X  (cytosol)
   Genes: BLBBGE_273

5. 3'apos,5'apos-bisphosphate nucleotidase, EC 3.1.3.7
   H2O_H2O + Adenosine 3',5'-bisphosphate_C10H11N5O10P2 → AMP_C10H12N5O7P + Phosphate_HO4P  (cytosol)

6. serine O-acetyltransferase, EC 2.3.1.30
   Acetyl-CoA_C23H34N7O17P3S + L-Serine_C3H7NO3 ⇌ O-Acetyl-L-serine_C5H9NO4 + Coenzyme A_C21H32N7O16P3S  (cytosol)
   Genes: BLBBGE_276

7. cysteine synthase, EC 2.5.1.47
   O-Acetyl-L-serine_C5H9NO4 + Hydrogen sulfide_H2S → Acetate_C2H3O2 + L-Cysteine_C3H7NO2S + H+_H  (cytosol)
   Genes: BLBBGE_277